Candidate Homo sapiens genes, from OCR of the figure and alias matching: CAT

Caption: Functions of flavonoids in horticultural plants under cold stress. This figure illustrates the roles of various flavonoids in enhancing the cold resistance of horticultural plants. In tomatoes, flavonols such as quercetin and kaempferol are synthesized in response to cold stress, playing a crucial role in scavenging ROS, thus enhancing antioxidant activity and photosynthetic efficiency. In strawberries, the synthesis of flavonoids under cold stress is regulated by genes such as anthocyanidin synthase (ANS), MYB transcription factors (MYB1, MYB10), and UDP-glucose: flavonoid 3-O-glucosyltransferase (UFGT). These flavonoids enhance the plant’s antioxidant capacity and membrane stability, ensuring better survival under cold conditions. In soybeans, cold stress activates isoflavone biosynthetic pathways involving genes such as IMaT1 and IMaT3. Isoflavones improve the activity of antioxidant enzymes like CAT and SOD and increase the accumulation of isoflavone 7-O-glucoside, contributing to enhanced stress tolerance. In blueberries, cold stress induces the expression of early (EBGs) and late (LBGs) flavonoid biosynthetic genes, leading to the accumulation of anthocyanins. These compounds enhance the antioxidant enzyme system and reduce MDA levels, thereby protecting the plant from oxidative damage. IMaT1, Invasive meningioma associated transcript 1; IMaT3, Invasive meningioma associated transcript 3. Figure created with Biorender (https://www.biorender.com/)
Paper: Flavonoids as key players in cold tolerance: molecular insights and applications in horticultural crops. Jiaxin Li, et al. Hortic Res. 2025 Apr;12(4). PMC11894532, F4
Pathway figure: Functions of flavonoids in horticultural plants under cold stress
